# Ischiocoxopodopatellar syndrome
KEGG disease H00461
Also called: Coxopodopatellar syndrome; Small patella syndrome; Scott-Taor syndrome
Category: Congenital malformation

Ischiocoxopodopatellar syndrome, also known as small patella syndrome, is a skeletal dysplasia with anomalies of the pelvis. Ossification of the ischia and inferior pubic rami is also disrupted in patients.

Genes:
  TBX4 (T-box transcription factor 4)

Classification:
  Human diseases in ICD-11 classification > 20 Developmental anomalies > Multiple developmental anomalies or syndromes > LD24  Syndromes with skeletal anomalies as a major feature

Cross-references:
  ICD-11: LD24.JY
  MeSH: C535540
  OMIM: 147891

References:
  Bongers EM et al. Mutations in the human TBX4 gene cause small patella syndrome. Am J Hum Genet 74:1239-48 (2004) doi:10.1086/421331
  Azouz EM and Kozlowski K. Small patella syndrome: a bone dysplasia to recognize and differentiate from the nail-patella syndrome. Pediatr Radiol 27:432-5 (1997) PMID:9133358
